L-serine biosynthesis in Bos taurus (Bovine)

Class: Amino-acid biosynthesis

Sub-pathway: L-serine from 3-phospho-D-glycerate
Step 1 of 3: D-3-phosphoglycerate dehydrogenase, gene PHGDH, UniProt Q5EAD2, EC 1.1.1.95, 1.1.1.399, 1.1.1.37
  (2R)-3-phosphoglycerate + NAD(+) = 3-phosphooxypyruvate + NADH + H(+) [RHEA:12641]
  (R)-2-hydroxyglutarate + NAD(+) = 2-oxoglutarate + NADH + H(+) [RHEA:49612]
  (S)-malate + NAD(+) = oxaloacetate + NADH + H(+) [RHEA:21432]
  Function: Catalyzes the reversible oxidation of 3-phospho-D-glycerate to 3-phosphonooxypyruvate, the first step of the phosphorylated L-serine biosynthesis pathway. Also catalyzes the reversible oxidation of 2-hydroxyglutarate to 2-oxoglutarate and the reversible oxidation of (S)-malate to oxaloacetate.
Step 3 of 3: Phosphoserine phosphatase, gene PSPH, UniProt Q2KHU0, EC 3.1.3.3
  O-phospho-L-serine + H2O => L-serine + phosphate [RHEA:21208]
  O-phospho-D-serine + H2O => D-serine + phosphate [RHEA:24873]
  Cofactors: Mg(2+)
  Location: Cytoplasm, cytosol
  Evidence for the pathway: by similarity
